bcl10 (ZFIN:ZDB-GENE-100219-2)
Organism: Danio rerio
Type: Gene Ontology causal activity model

Annotated activities:
- bcl10 acts causally upstream of or within positive regulation of DNA-templated transcription [direct assay: PMID 25849213]
Other statements:
- bcl10 (located in cytoplasm) [direct assay: PMID 25849213]
- bcl10 (part of CBM complex) [direct assay: PMID 25849213]